Calcium channels in T cells
Tweeters, Woofers and Horns: The Complex Orchestration of Calcium Currents in T Lymphocytes. Lilian L. Nohara, et al. Front Immunol. 2015;6:234. PMC4440397, F1

The calcium channels in T cells. T cell receptor (TCR) engagement by a peptide-MHC on an antigen presenting cell (APC) induces protein tyrosine kinases (PTKs) to activate phospholipase Cγ1 (PLCγ1), which cleaves phosphatidylinositol 4,5-bisphosphate (PIP2) from plasma membrane phospholipids to generate diacylglycerol (DAG) and inositol-1,4,5-trisphosphate (IP3). Elevated levels of IP3 in the cytosol lead to the release of Ca2+ from IP3Rs located in the endoplasmic reticulum (ER). Ca2+ depletion from the ER induces Ca2+ influx from the extracellular space through the plasma membrane channel, ORAI1. Several additional channels also operate during TCR-mediated Ca2+signaling. These include plasma membrane IP3R activated by the ligand IP3, transient receptor potential (TRP) channels that can be operated by DAG and SOCE, adenosine triphosphate (ATP)-responsive purinergic P2 (P2X) receptors, glutamate-mediated N-methyl-d-aspartate activated (NMDA) receptors, and voltage-dependent Ca2+ channels (CaV) that may be regulated through TCR signaling events. The mitochondria (MT) also control cytoplasmic Ca2+ levels. Increase in intracellular Ca2+ results in activation of calmodulin–calcineurin pathway that induces NFAT nuclear translocation and transcription of target genes to direct T cell homeostasis, activation, proliferation, differentiation, apoptosis and survival. Within this complex network of Ca2+signaling, a model of the reciprocal regulation of CaV1 and ORAI1 in T cells has been proposed. (A) Low-level TCR signaling through interactions with self-antigens (i.e., self-peptides/self-MHC molecules) may result in CaV1 (particularly CaV1.4) activation and Ca2+ influx from outside the cell. This allows for filling of intracellular Ca2+ stores and initiation of a signaling cascade to activate a pro-survival program within the naïve T cell. STIM1 is not activated in this scenario and, consequently, ORAI1 remains closed. (B) Strong TCR signaling through engagement by a foreign peptide-MHC induces the downstream signaling events that result in ER Ca2+ store depletion and STIM1 accumulation in puncta in regions of the ER near the plasma membrane allowing interactions with Ca2+ channels. ORAI1 enhances STIM1 recruitment to the vicinity of CaV1 channels. Here, STIM1 can activate ORAI1 while inhibiting CaV1.

Candidate Homo sapiens genes, from OCR of the figure and alias matching: APC, PLCG1, STIM1
